Activation of the polyol pathway contributing to the development of oxidative stress and chronic inflammation
Molecular and Pathophysiological Mechanisms Leading to Ischemic Heart Disease in Patients with Diabetes Mellitus. Stefan Juricic, et al. Int J Mol Sci. 2025 May;26(9). PMC12071796, F2

Schematic representation of the activation of the polyol pathway contributing to the development of oxidative stress and chronic inflammation. Final products of the activation are marked on the figure (marked in orange color), while all of them represent complications of diabetes (marked in red color). In conditions of hyperglycemia, excess glucose is converted to sorbitol with the help of the enzyme aldose reductase, which is then further converted to fructose with the help of the en-zyme sorbitol dehydrogenase. Fructose, as the end product of this metabolic pathway, contributes to the increased synthesis of (AGEs). In the polyol pathway, the conversion of glucose to sorbitol and fructose, along with the increase in NADH levels, leads to a reduction in NADPH levels, which lowers the production of glutathione, a key antioxidant, thereby increasing oxidative stress. Addi-tionally, the activity of sorbitol dehydrogenase leads to an increase in NADH levels, which, through glycerol-3-phosphate, results in the activation of protein kinase C (PKC). NADPH, nico-tinamide adenine dinucleotide phosphate; NADH, nicotinamide adenine dinucleotide; AGEs, ad-vanced glycation end-products; PKC, protein kinase C
